Reaction: H2O + Lys-Phe-Ser <-> Lysine + Phe-Ser (SABIO-RK)

Lactococcus lactis subsp. cremoris: membrane alanyl aminopeptidase (EC 3.4.11.2), pepN (P0C2T8). Source: A study of the substrate specificity of aminopeptidase N from Lactococcus lactis subsp. cremoris Wg2 (PMID 8579823).
  - H2O + Lys-Phe-Ser => Lysine + Phe-Ser; recombinant; pH 7.2, 36 °C; concentration(unknown compound) 6.667e-09 katal l^-1, Km(Lys-Phe-Ser) 0.0016 M, concentration(Lys-Phe-Ser) 0 to 0.001 M